Organism: Bacillus subtilis subsp. subtilis str. 168
Source: Abasy Atlas

Activated targets (2):
- bceB (BSU30370), bacitracin export permease protein BceB: weak evidence
- bceA (BSU30380), bacitracin export ATP-binding protein BceA: weak evidence

Regulon: bceR regulon
Regulator gene: BSU30400, two-component response regulator controlling resistance to antibiotics affecting the envelope [YtsB]
